Automatic matches of the figure's words to Homo sapiens gene names (unchecked): AIM2, CGAS, IFI16, MAVS, TBK1, CTNNB1
Automatic matches of the figure's words to Mus musculus gene names (unchecked): Aim2, Cgas, Mavs, Tbk1, Ctnnb1

Caption: HSV manipulations on the cytosolic pattern recognition receptors. Viral infection derives molecular patterns (DNAs and RNAs) which activate pattern recognition receptors (light blue) to transduce innate immune signaling through distinct adaptor proteins (blue) and ultimately trigger antiviral responses, including but not limited to cytokine production, inflammasome activation, translational inhibition and necroptosis. To escape innate immune surveillance, HSV encode viral proteins (red) to manipulate multiple steps of each signaling pathway via diverse mechanisms, resulting in a complex HSV-host interaction network on innate immunity.
Paper: Herpes Simplex Virus and Pattern Recognition Receptors: An Arms Race. Jun Zhao, et al. Front Immunol. 2020;11:613799. PMC7878388, F1
Pathway figure: HSV manipulations on the cytosolic pattern recognition receptors
